RHEA:10044: cyclohexanol dehydrogenase

Enzyme classification: EC 1.1.1.245, cyclohexanol dehydrogenase
Equation: cyclohexanol + NAD(+) = cyclohexanone + NADH + H(+)
Left side:
- cyclohexanol: CHEBI:18099; formula C6H12O, charge 0; SMILES OC1CCCCC1
- NAD(+) [NAD(1−)]: CHEBI:57540; formula C21H26N7O14P2, charge -1; SMILES NC(=O)c1ccc[n+]([C@@H]2O[C@H](COP(=O)([O-])OP(=O)([O-])OC[C@H]3O[C@@H](n4cnc5c(N)ncnc54)[C@H](O)[C@@H]3O)[C@@H](O)[C@H]2O)c1
Right side:
- cyclohexanone: CHEBI:17854; formula C6H10O, charge 0; SMILES O=C1CCCCC1
- NADH [NADH(2−)]: CHEBI:57945; formula C21H27N7O14P2, charge -2; SMILES NC(=O)C1=CN([C@@H]2O[C@H](COP(=O)([O-])OP(=O)([O-])OC[C@H]3O[C@@H](n4cnc5c(N)ncnc54)[C@H](O)[C@@H]3O)[C@@H](O)[C@H]2O)C=CC1
- H(+) [hydron]: CHEBI:15378; formula H, charge 1; SMILES [H+]
Reaction SMILES (left to right): OC1CCCCC1.NC(=O)C1=CC=C[N+]([C@@H]2O[C@H](COP(=O)([O-])OP(=O)([O-])OC[C@H]3O[C@@H](N4C=NC5=C4N=CN=C5N)[C@H](O)[C@@H]3O)[C@@H](O)[C@H]2O)=C1>>O=C1CCCCC1.NC(=O)C1=CN([C@@H]2O[C@H](COP(=O)([O-])OP(=O)([O-])OC[C@H]3O[C@@H](N4C=NC5=C4N=CN=C5N)[C@H](O)[C@@H]3O)[C@@H](O)[C@H]2O)C=CC1.[H+]
Status: approved, chemically balanced.
Gene Ontology function: GO:0018460 cyclohexanol dehydrogenase activity
Cross-references: MetaCyc CYCLOHEXANOL-DEHYDROGENASE-RXN; KEGG R02229
Specific form of: a secondary alcohol + NAD(+) = a ketone + NADH + H(+) (RHEA:10740)

Enzymes curated in Swiss-Prot (12 proteins, 9 organisms):
- Comamonas sp. (strain NCIMB 9872): cpnA, Cyclopentanol dehydrogenase (Q8GAV9; experimental; PMID:12406764)
- Comamonas testosteroni (Pseudomonas testosteroni): cpnA, Cyclopentanol dehydrogenase (Q937L4; experimental; PMID:12588297)
- Homo sapiens (Human): ADH1B, Alcohol dehydrogenase 1B (P00325; physiological direction left-to-right; experimental; PMID:2738060, PMID:6342669); ADH1C, Alcohol dehydrogenase 1C (P00326; physiological direction left-to-right; experimental; PMID:2738060, PMID:6342669); ADH1A, Alcohol dehydrogenase 1A (P07327; physiological direction left-to-right; experimental; PMID:2738060)
- Macaca mulatta (Rhesus macaque): ADH1A, Alcohol dehydrogenase 1A (P28469; physiological direction left-to-right; experimental; PMID:1618764)
- Rhodococcus sp. (strain TK6): chnA, Cyclohexanol dehydrogenase (Q6TMA3; experimental)
- Acinetobacter sp. (strain SE19): chnA, Cyclohexanol dehydrogenase (Q9F7E0; physiological direction left-to-right; curator inference; PMID:10940013)
- Pan troglodytes (Chimpanzee): ADH1B, Alcohol dehydrogenase 1B (Q5R1W2; physiological direction left-to-right; by similarity)
- Papio hamadryas (Hamadryas baboon): ADH1C, Alcohol dehydrogenase 1C (O97959; physiological direction left-to-right; by similarity); ADH1B, Alcohol dehydrogenase 1B (P14139; physiological direction left-to-right; by similarity)
- Pongo abelii (Sumatran orangutan) (Pongo pygmaeus abelii): ADH1A, Alcohol dehydrogenase 1A (Q5RBP7; physiological direction left-to-right; by similarity)

Literature: PMID:10940013, PMID:16346796, PMID:2505723, PMID:1261
